11-ketotestosterone
Rattus norvegicus, Comparative Toxicogenomics Database, MeSH C003600

11-ketotestosterone analog results in increased activity of protein:
- Ar (PMID 39495161)

Interactions in context:
- oxyfluorofen inhibits the reaction [11-ketotestosterone analog results in increased activity of AR protein] (PMID 39495161)
